NAD+ + 4-Trimethyl-ammonio-butanal + H2O = NADH + 4-Trimethyl-ammonio-butanoic acid ( Lysine degradation )

Organism: Homo sapiens
Source: INOH (Pathway Commons 12) MI0036031

Steps:

Step 1. Oxidation/reduction
NAD+ + H2O + 4-Trimethyl-ammonio-butanal <=> 4-Trimethyl-ammonio-butanoic acid + NADH
Compartment: cell
Catalysed by: ALDH9A1

Members (1): ALDH9A1